MNXR142228: reaction in the MetaNetX namespace

Reaction: S-adenosyl-L-homocysteine + phylloquinol = S-adenosyl-L-methionine + 2dmmq7
Not balanced or not checked.
Compounds:
- S-adenosyl-L-homocysteine (MNXM1102167; chebi:57856), C14H20N6O5S, charge 0, SMILES NC1=NC=NC2=C1N=CN2[C@@H]1O[C@H](CSCC[C@H]([NH3+])C(=O)[O-])[C@@H](O)[C@H]1O
- phylloquinol (MNXM1364297; chebi:28433), C31H48O2, charge 0, SMILES CC1=C(C/C=C(\C)CCC[C@H](C)CCC[C@H](C)CCCC(C)C)C(O)=C2C=CC=CC2=C1O
- S-adenosyl-L-methionine (MNXM1363767; chebi:59789), C15H23N6O5S, charge 1, SMILES C[S+](CC[C@H]([NH3+])C(=O)[O-])C[C@H]1O[C@@H](N2C=NC3=C2N=CN=C3N)[C@H](O)[C@@H]1O
- 2dmmq7 (MNXM90597; seedM:cpd11425)
EC numbers: 2.1.1.-

The same reaction in each source database:
- ModelSEED rxn06832: S-Adenosyl-L-methionine + 2dmmq7 = S-Adenosyl-homocysteine + Phytonadiol
